MNXR188321: Lactose exchange

Reaction: lactose [side 1] = lactose [side 2]
Mass and charge balanced. Transport between compartments.
Compounds:
- lactose (MNXM1104432; chebi:17716), C12H22O11, charge 0, SMILES OC[C@H]1O[C@@H](O[C@H]2[C@H](O)[C@@H](O)C(O)O[C@@H]2CO)[C@H](O)[C@@H](O)[C@H]1O

The same reaction in each source database:
- BiGG EX_lcts_e (Lactose exchange): Lactose C12H22O11 [model boundary] = Lactose C12H22O11 [extracellular]
- BiGG LCTStex (Lactose transport via diffusion (extracellular to periplasm)): Lactose C12H22O11 [periplasm] = Lactose C12H22O11 [extracellular]
- BiGG LCTStg (Lactose transport from Golgi to extracellular (via vesicle)): Lactose C12H22O11 [extracellular] = Lactose C12H22O11 [Golgi]
- BiGG LCTStl (Lactose transport from cytosol to lysosome (via autophagocytosis)): Lactose C12H22O11 [lysosome] = Lactose C12H22O11 [cytosol]
